rps15a (ZFIN:ZDB-GENE-030131-8708)
GO-CAM causal activity model. Organism: Danio rerio.

Annotated activities:
- rps15a acts causally upstream of or within erythrocyte differentiation [mutant phenotype: PMID 27909223]
- rps15a acts causally upstream of or within chordate embryonic development [mutant phenotype: PMID 17183665]
- rps15a acts causally upstream of or within brain development [mutant phenotype: PMID 17183665]
- rps15a acts causally upstream of or within regulation of cell cycle [mutant phenotype: PMID 15138505]